Ortholog: SLIT and NTRK-like protein 5
KEGG ortholog K25836
Symbol: SLITRK5

Pathways:
- Cell adhesion molecules (map04514)
- IgSF CAM signaling (map04517)

Genes in model organisms:
- Homo sapiens (human): SLITRK5
- Mus musculus (house mouse): Slitrk5
- Rattus norvegicus (rat): Slitrk5
- Danio rerio (zebrafish): slitrk5b, slitrk5

References:
- Aruga J et al. Human SLITRK family genes: genomic organization and expression profiling in normal brain and brain tumor tissue. Gene 315:87-94 (2003) PMID:14557068
